Equation: [protein]-L-isoaspartate + S-adenosyl-L-methionine = [protein]-L-isoaspartate alpha-methyl ester + S-adenosyl-L-homocysteine
Left side:
- [protein]-L-isoaspartate: GENERIC:12144; reactive part L-beta-isoaspartate residue (CHEBI:90596)
- S-adenosyl-L-methionine [S-adenosyl-L-methionine zwitterion]: CHEBI:59789; formula C15H23N6O5S, charge 1; SMILES C[S+](CC[C@H]([NH3+])C(=O)[O-])C[C@H]1O[C@@H](n2cnc3c(N)ncnc32)[C@H](O)[C@@H]1O
Right side:
- [protein]-L-isoaspartate alpha-methyl ester: GENERIC:12143; reactive part L-isoaspartate alpha-methyl ester residue (CHEBI:90598)
- S-adenosyl-L-homocysteine [S-adenosyl-L-homocysteine zwitterion]: CHEBI:57856; formula C14H20N6O5S, charge 0; SMILES Nc1ncnc2c1ncn2[C@@H]1O[C@H](CSCC[C@H]([NH3+])C(=O)[O-])[C@@H](O)[C@H]1O
Reaction SMILES (left to right): *N[C@@H](CC(*)=O)C(=O)[O-].C[S+](CC[C@H]([NH3+])C(=O)[O-])C[C@H]1O[C@@H](N2C=NC3=C2N=CN=C3N)[C@H](O)[C@@H]1O>>*N[C@@H](CC(*)=O)C(=O)OC.NC1=NC=NC2=C1N=CN2[C@@H]1O[C@H](CSCC[C@H]([NH3+])C(=O)[O-])[C@@H](O)[C@H]1O
Status: approved, chemically balanced.

Enzymes curated in Swiss-Prot (332 proteins, 317 organisms):
- Arabidopsis thaliana (Mouse-ear cress): PIMT1 (Q42539; experimental; PMID:15347786); PIMT2 (Q64J17; experimental; PMID:15347786)
- Drosophila melanogaster (Fruit fly): Pcmt (Q27869; physiological direction left-to-right; experimental; PMID:14596598)
- Escherichia coli (strain K12): pcm (P0A7A5; physiological direction left-to-right; experimental; PMID:1860862)
- Homo sapiens (Human): PCMT1 (P22061; physiological direction left-to-right; experimental; PMID:3167043, PMID:6469980)
- Mus musculus (Mouse): Pcmt1 (P23506; physiological direction left-to-right; experimental; PMID:12023972, PMID:16923807)
- Aeromonas hydrophila subsp. hydrophila (strain ATCC 7966 / DSM 30187 / BCRC 13018 / CCUG 14551 / JCM 1027 / KCTC 2358 / NCIMB 9240 / NCTC 8049): pcm (A0KGH9; by sequence model)
- Aeromonas salmonicida (strain A449): pcm (A4SRB5; by sequence model)
- Aeropyrum pernix (strain ATCC 700893 / DSM 11879 / JCM 9820 / NBRC 100138 / K1): pcm (Q9YDA1)
- Afipia carboxidovorans (strain ATCC 49405 / DSM 1227 / KCTC 32145 / OM5) (Oligotropha carboxidovorans): pcm (B6JFP0; by sequence model)
- Alcanivorax borkumensis (strain ATCC 700651 / DSM 11573 / NCIMB 13689 / SK2): pcm (Q0VQD1; by sequence model)
- Aliivibrio fischeri (strain ATCC 700601 / ES114) (Vibrio fischeri): pcm (Q5E332; by sequence model)
- Aliivibrio fischeri (strain MJ11) (Vibrio fischeri): pcm (B5FAF3; by sequence model)
- Aliivibrio salmonicida (strain LFI1238) (Vibrio salmonicida (strain LFI1238)): pcm (B6EKL2; by sequence model)
- Alkalilimnicola ehrlichii (strain ATCC BAA-1101 / DSM 17681 / MLHE-1): pcm (Q0A7L5; by sequence model)
- Alteromonas mediterranea (strain DSM 17117 / CIP 110805 / LMG 28347 / Deep ecotype): pcm (B4RZG8; by sequence model)
- Anaeromyxobacter dehalogenans (strain 2CP-C): pcm (Q2IIL9; by sequence model)
- Anaeromyxobacter dehalogenans (strain ATCC BAA-258 / DSM 21875 / 2CP-1): pcm (B8J9E3; by sequence model)
- Anaeromyxobacter sp. (strain Fw109-5): pcm1 (A7HC32; by sequence model); pcm2 (A7HHV3; by sequence model)
- Archaeoglobus fulgidus (strain ATCC 49558 / DSM 4304 / JCM 9628 / NBRC 100126 / VC-16): pcm2 (O27962); pcm1 (O30199)
- Aromatoleum aromaticum (strain DSM 19018 / LMG 30748 / EbN1) (Azoarcus sp. (strain EbN1)): pcm (Q5P833; by sequence model)
- Azoarcus olearius: pcm (A1K4F0; by sequence model)
- Azorhizobium caulinodans (strain ATCC 43989 / DSM 5975 / JCM 20966 / LMG 6465 / NBRC 14845 / NCIMB 13405 / ORS 571): pcm (A8I4G3; by sequence model)
- Bordetella avium (strain 197N): pcm (Q2L008; by sequence model)
- Bordetella bronchiseptica (strain ATCC BAA-588 / NCTC 13252 / RB50) (Alcaligenes bronchisepticus): pcm (Q7WI37; by sequence model)
- Bordetella parapertussis (strain 12822 / ATCC BAA-587 / NCTC 13253): pcm (Q7W671; by sequence model)
- Bordetella petrii (strain ATCC BAA-461 / DSM 12804 / CCUG 43448 / CIP 107267 / Se-1111R): pcm (A9IP04; by sequence model)
- Bos taurus (Bovine): PCMT1 (P15246; physiological direction left-to-right; by similarity)
- Bradyrhizobium sp. (strain BTAi1 / ATCC BAA-1182): pcm (A5EJV5; by sequence model)
- Bradyrhizobium sp. (strain ORS 278): pcm (A4YV66; by sequence model)
- Brucella anthropi (strain ATCC 49188 / DSM 6882 / CCUG 24695 / JCM 21032 / LMG 3331 / NBRC 15819 / NCTC 12168 / Alc 37) (Ochrobactrum anthropi): pcm (A6X6Y1; by sequence model)
- Burkholderia ambifaria (strain ATCC BAA-244 / DSM 16087 / CCUG 44356 / LMG 19182 / AMMD) (Burkholderia cepacia (strain AMMD)): pcm (Q0BEV7; by sequence model)
- Burkholderia ambifaria (strain MC40-6): pcm (B1YRE4; by sequence model)
- Burkholderia cenocepacia (strain HI2424): pcm (A0K7U6; by sequence model)
- Burkholderia lata (strain ATCC 17760 / DSM 23089 / LMG 22485 / NCIMB 9086 / R18194 / 383): pcm (Q39FP9; by sequence model)
- Burkholderia mallei (strain ATCC 23344): pcm (Q62JV3; by sequence model)
- Burkholderia mallei (strain NCTC 10229): pcm (A2S291; by sequence model)
- Burkholderia mallei (strain NCTC 10247): pcm (A3MK86; by sequence model)
- Burkholderia mallei (strain SAVP1): pcm (A1V4L2; by sequence model)
- Burkholderia orbicola (strain AU 1054): pcm (Q1BGY4; by sequence model)
- Burkholderia orbicola (strain MC0-3): pcm (B1JTA2; by sequence model)
- Burkholderia pseudomallei (strain 1106a): pcm (A3NVY1; by sequence model)
- Burkholderia pseudomallei (strain 1710b): pcm (Q3JRP1; by sequence model)
- Burkholderia pseudomallei (strain 668): pcm (A3NA64; by sequence model)
- Burkholderia pseudomallei (strain K96243): pcm (Q63UU3; by sequence model)
- Burkholderia thailandensis (strain ATCC 700388 / DSM 13276 / CCUG 48851 / CIP 106301 / E264): pcm (Q2SWF4; by sequence model)
- Burkholderia vietnamiensis (strain G4 / LMG 22486) (Burkholderia cepacia (strain R1808)): pcm (A4JEQ0; by sequence model)
- Caenorhabditis elegans: pcm-1 (Q27873; physiological direction left-to-right; by similarity)
- Caulobacter sp. (strain K31): pcm (B0T1Q1; by sequence model)
- Caulobacter vibrioides (strain ATCC 19089 / CIP 103742 / CB 15) (Caulobacter crescentus): pcm (Q9A6T6; by sequence model)
- Caulobacter vibrioides (strain NA1000 / CB15N) (Caulobacter crescentus): pcm (B8GX51; by sequence model)
- Cellvibrio japonicus (strain Ueda107) (Pseudomonas fluorescens subsp. cellulosa): pcm (B3PJA8; by sequence model)
- Cereibacter sphaeroides (strain ATCC 17023 / DSM 158 / JCM 6121 / CCUG 31486 / LMG 2827 / NBRC 12203 / NCIMB 8253 / ATH 2.4.1.) (Rhodobacter sphaeroides): pcm (Q3J3D1; by sequence model)
- Cereibacter sphaeroides (strain ATCC 17025 / ATH 2.4.3) (Rhodobacter sphaeroides): pcm (A4WU05; by sequence model)
- Cereibacter sphaeroides (strain ATCC 17029 / ATH 2.4.9) (Rhodobacter sphaeroides): pcm (A3PIZ8; by sequence model)
- Cereibacter sphaeroides (strain KD131 / KCTC 12085) (Rhodobacter sphaeroides): pcm (B9KQZ1; by sequence model)
- Chlorobaculum parvum (strain DSM 263 / NCIMB 8327) (Chlorobium vibrioforme subsp. thiosulfatophilum): pcm (B3QQM1; by sequence model)
- Chlorobaculum tepidum (strain ATCC 49652 / DSM 12025 / NBRC 103806 / TLS) (Chlorobium tepidum): pcm (Q8KFW8; by sequence model)
- Chlorobium limicola (strain DSM 245 / NBRC 103803 / 6330): pcm (B3EEX3; by sequence model)
- Chlorobium luteolum (strain DSM 273 / BCRC 81028 / 2530) (Pelodictyon luteolum): pcm (Q3B1L6; by sequence model)
- Chlorobium phaeobacteroides (strain BS1): pcm (B3ELJ9; by sequence model)
- Chlorobium phaeobacteroides (strain DSM 266 / SMG 266 / 2430): pcm (A1BDC1; by sequence model)
- Chlorobium phaeovibrioides (strain DSM 265 / 1930) (Prosthecochloris vibrioformis (strain DSM 265)): pcm (A4SGH4; by sequence model)
- Christiangramia forsetii (strain DSM 17595 / CGMCC 1.15422 / KT0803) (Gramella forsetii): pcm (A0LZ51; by sequence model)
- Chromobacterium violaceum (strain ATCC 12472 / DSM 30191 / JCM 1249 / CCUG 213 / NBRC 12614 / NCIMB 9131 / NCTC 9757 / MK): pcm (Q7NRV0; by sequence model)
- Chromohalobacter israelensis (strain ATCC BAA-138 / DSM 3043 / CIP 106854 / NCIMB 13768 / 1H11) (Chromohalobacter salexigens): pcm (Q1QU77; by sequence model)
- Citrobacter koseri (strain ATCC BAA-895 / CDC 4225-83 / SGSC4696): pcm (A8ANV7; by sequence model)
- Colwellia psychrerythraea (strain 34H / ATCC BAA-681) (Vibrio psychroerythus): pcm (Q487E5; by sequence model)
- Cronobacter sakazakii (strain ATCC BAA-894) (Enterobacter sakazakii): pcm (A7MJ61; by sequence model)
- Cupriavidus necator (strain ATCC 17699 / DSM 428 / KCTC 22496 / NCIMB 10442 / H16 / Stanier 337) (Ralstonia eutropha): pcm2 (Q0K951; by sequence model); pcm1 (Q0KB67; by sequence model)
- Cupriavidus pinatubonensis (strain JMP 134 / LMG 1197) (Cupriavidus necator (strain JMP 134)): pcm (Q46ZH2; by sequence model)
- Cytophaga hutchinsonii (strain ATCC 33406 / DSM 1761 / CIP 103989 / NBRC 15051 / NCIMB 9469 / D465): pcm (Q11TS0; by sequence model)
- Danio rerio (Zebrafish) (Brachydanio rerio): pcmt (Q92047; physiological direction left-to-right; by similarity)
- Dechloromonas aromatica (strain RCB): pcm (Q47D25; by sequence model)
- Desulfosudis oleivorans (strain DSM 6200 / JCM 39069 / Hxd3) (Desulfococcus oleovorans): pcm (A8ZXR8; by sequence model)
- Desulfotalea psychrophila (strain LSv54 / DSM 12343): pcm (Q6ARM1; by sequence model)
- Desulfovibrio desulfuricans (strain ATCC 27774 / DSM 6949 / MB): pcm (B8J017; by sequence model)
- Dictyoglomus thermophilum (strain ATCC 35947 / DSM 3960 / H-6-12): pcm (B5YF00; by sequence model)
- Dictyoglomus turgidum (strain DSM 6724 / Z-1310): pcm (B8E0T1; by sequence model)
- Dictyostelium discoideum (Social amoeba): pcmA (Q9GPS6; physiological direction left-to-right; by similarity)
- Dinoroseobacter shibae (strain DSM 16493 / NCIMB 14021 / DFL 12): pcm (A8LQK6; by sequence model)
- Ectopseudomonas mendocina (strain ymp) (Pseudomonas mendocina): pcm (A4XWR1; by sequence model)
- Enterobacter sp. (strain 638): pcm (A4WDU8; by sequence model)
- Erwinia tasmaniensis (strain DSM 17950 / CFBP 7177 / CIP 109463 / NCPPB 4357 / Et1/99): pcm (B2VG25; by sequence model)
- Escherichia coli (strain 55989 / EAEC): pcm (B7LEG1; by sequence model)
- Escherichia coli (strain ATCC 8739 / DSM 1576 / NBRC 3972 / NCIMB 8545 / WDCM 00012 / Crooks): pcm (B1IUT6; by sequence model)
- Escherichia coli (strain K12 / DH10B): pcm (B1XCR9; by sequence model)
- Escherichia coli (strain K12 / MC4100 / BW2952): pcm (C4ZZP7; by sequence model)
- Escherichia coli (strain SE11): pcm (B6I6D3; by sequence model)
- Escherichia coli (strain SMS-3-5 / SECEC): pcm (B1LQ63; by sequence model)
- Escherichia coli (strain UTI89 / UPEC): pcm (Q1R7U8; by sequence model)
- Escherichia coli O127:H6 (strain E2348/69 / EPEC): pcm (B7UHG2; by sequence model)
- Escherichia coli O139:H28 (strain E24377A / ETEC): pcm (A7ZQI7; by sequence model)
- Escherichia coli O157:H7: pcm (P0A7A6)
- Escherichia coli O157:H7 (strain EC4115 / EHEC): pcm (B5Z3A5; by sequence model)
- Escherichia coli O17:K52:H18 (strain UMN026 / ExPEC): pcm (B7N6X3; by sequence model)
- Escherichia coli O1:K1 / APEC: pcm (A1AET7; by sequence model)
- Escherichia coli O45:K1 (strain S88 / ExPEC): pcm (B7MKL7; by sequence model)
- Escherichia coli O6:H1 (strain CFT073 / ATCC 700928 / UPEC): pcm (Q8FEJ8; by sequence model)
- Escherichia coli O7:K1 (strain IAI39 / ExPEC): pcm (B7NT87; by sequence model)
- Escherichia coli O8 (strain IAI1): pcm (B7LXF5; by sequence model)
- Escherichia coli O81 (strain ED1a): pcm (B7MZ44; by sequence model)
- Escherichia coli O9:H4 (strain HS): pcm (A8A3M2; by sequence model)
- Escherichia fergusonii (strain ATCC 35469 / DSM 13698 / CCUG 18766 / IAM 14443 / JCM 21226 / LMG 7866 / NBRC 102419 / NCTC 12128 / CDC 0568-73): pcm (B7LWJ2; by sequence model)
- Fervidobacterium nodosum (strain ATCC 35602 / DSM 5306 / Rt17-B1): pcm (A7HL14; by sequence model)
- Flavobacterium johnsoniae (strain ATCC 17061 / DSM 2064 / JCM 8514 / BCRC 14874 / CCUG 350202 / NBRC 14942 / NCIMB 11054 / UW101) (Cytophaga johnsonae): pcm (A5FEA5; by sequence model)
- Flavobacterium psychrophilum (strain ATCC 49511 / DSM 21280 / CIP 103535 / JIP02/86): pcm (A6H0V1; by sequence model)
- Gallus gallus (Chicken): PCMT1 (Q5F3N1; physiological direction left-to-right; by similarity)
- Geobacter metallireducens (strain ATCC 53774 / DSM 7210 / GS-15): pcm (Q39VS0; by sequence model)
- Geobacter sulfurreducens (strain ATCC 51573 / DSM 12127 / PCA): pcm (Q74CZ5; by sequence model)
- Geotalea uraniireducens (strain Rf4) (Geobacter uraniireducens): pcm2 (A5G4S7; by sequence model); pcm3 (A5G6S0; by sequence model); pcm1 (A5GEF7; by sequence model)
- Gloeobacter violaceus (strain ATCC 29082 / PCC 7421): pcm (Q7NJY2; by sequence model)
- Hahella chejuensis (strain KCTC 2396): pcm (Q2SKW3; by sequence model)
- Halorhodospira halophila (strain DSM 244 / SL1) (Ectothiorhodospira halophila (strain DSM 244 / SL1)): pcm (A1WWY5; by sequence model)
- Helicobacter pylori (strain ATCC 700392 / 26695) (Campylobacter pylori): pcm (P56133)
- Helicobacter pylori (strain DSM 105292 / G27): pcm (B5Z887; by sequence model)
- Helicobacter pylori (strain J99 / ATCC 700824) (Campylobacter pylori J99): pcm (Q9ZKC2)
- Helicobacter pylori (strain P12): pcm (B6JMT1; by sequence model)
- Herminiimonas arsenicoxydans: pcm (A4G4J3; by sequence model)
- Herpetosiphon aurantiacus (strain ATCC 23779 / DSM 785 / 114-95): pcm (A9AUP1; by sequence model)
- Hyperthermus butylicus (strain DSM 5456 / JCM 9403 / PLM1-5): pcm (A2BKH8; by sequence model)
- Idiomarina loihiensis (strain ATCC BAA-735 / DSM 15497 / L2-TR): pcm (Q5QUB2; by sequence model)
- Ignicoccus hospitalis (strain KIN4/I / DSM 18386 / JCM 14125): pcm (A8AAV7; by sequence model)
- Jannaschia sp. (strain CCS1): pcm (Q28TH8; by sequence model)
- Janthinobacterium sp. (strain Marseille) (Minibacterium massiliensis): pcm (A6SZX9; by sequence model)
- Klebsiella pneumoniae subsp. pneumoniae (strain ATCC 700721 / MGH 78578): pcm (A6TD35; by sequence model)
- Klebsiella variicola (strain 342) (Klebsiella pneumoniae): pcm (B5XV38; by sequence model)
- Korarchaeum cryptofilum (strain OPF8): pcm (B1L6T9; by sequence model)
- Koribacter versatilis (strain Ellin345): pcm (Q1INS6; by sequence model)
- Lawsonia intracellularis (strain PHE/MN1-00): pcm (Q1MRE5; by sequence model)
- Leptothrix cholodnii (strain ATCC 51168 / LMG 8142 / SP-6) (Leptothrix discophora (strain SP-6)): pcm (B1Y0T0; by sequence model)
- Macaca fascicularis (Crab-eating macaque) (Cynomolgus monkey): PCMT1 (Q4R5H0; physiological direction left-to-right; by similarity)
- Magnetococcus marinus (strain ATCC BAA-1437 / JCM 17883 / MC-1): pcm (A0L4K5; by sequence model)
- Maricaulis maris (strain MCS10) (Caulobacter maris): pcm (Q0ANE2; by sequence model)
- Maridesulfovibrio salexigens (strain ATCC 14822 / DSM 2638 / NCIMB 8403 / VKM B-1763) (Desulfovibrio salexigens): pcm (C6BTT9; by sequence model)
- Marinobacter nauticus (strain ATCC 700491 / DSM 11845 / VT8) (Marinobacter aquaeolei): pcm1 (A1TZ54; by sequence model); pcm2 (A1U4P7; by sequence model)
- Methanocaldococcus jannaschii (strain ATCC 43067 / DSM 2661 / JAL-1 / JCM 10045 / NBRC 100440) (Methanococcus jannaschii): pcm (Q57636)
- Methanocella arvoryzae (strain DSM 22066 / NBRC 105507 / MRE50): pcm (Q0W2W0; by sequence model)
- Methanococcoides burtonii (strain DSM 6242 / NBRC 107633 / OCM 468 / ACE-M): pcm (Q12UV0; by sequence model)
- Methanococcus aeolicus (strain ATCC BAA-1280 / DSM 17508 / OCM 812 / Nankai-3): pcm (A6UWM1; by sequence model)
- Methanococcus maripaludis (strain C5 / ATCC BAA-1333): pcm (A4G087; by sequence model)
- Methanococcus maripaludis (strain C6 / ATCC BAA-1332): pcm (A9A8I9; by sequence model)
- Methanococcus maripaludis (strain C7 / ATCC BAA-1331): pcm (A6VI91; by sequence model)
- Methanococcus maripaludis (strain DSM 14266 / JCM 13030 / NBRC 101832 / S2 / LL): pcm (Q6M116; by sequence model)
- Methanococcus vannielii (strain ATCC 35089 / DSM 1224 / JCM 13029 / OCM 148 / SB): pcm (A6UR90; by sequence model)
- Methanoculleus marisnigri (strain ATCC 35101 / DSM 1498 / JR1): pcm (A3CXP8; by sequence model)
- Methanopyrus kandleri (strain AV19 / DSM 6324 / JCM 9639 / NBRC 100938): pcm (Q8TYL4; by sequence model)
- Methanoregula boonei (strain DSM 21154 / JCM 14090 / 6A8): pcm (A7I4W9; by sequence model)
- Methanosarcina acetivorans (strain ATCC 35395 / DSM 2834 / JCM 12185 / C2A): pcm1 (Q8TT93); pcm2 (Q8TT94)
- Methanosarcina mazei (strain ATCC BAA-159 / DSM 3647 / Goe1 / Go1 / JCM 11833 / OCM 88) (Methanosarcina frisia): pcm (Q8PW90; by sequence model)
- Methanospirillum hungatei JF-1 (strain ATCC 27890 / DSM 864 / NBRC 100397 / JF-1): pcm (Q2FRW3; by sequence model)
- Methanothermobacter thermautotrophicus (strain ATCC 29096 / DSM 1053 / JCM 10044 / NBRC 100330 / Delta H) (Methanobacterium thermoautotrophicum): pcm (O26915)
- Methanothrix thermoacetophila (strain DSM 6194 / JCM 14653 / NBRC 101360 / PT) (Methanosaeta thermophila): pcm (A0B9U1; by sequence model)
- Methylibium petroleiphilum (strain ATCC BAA-1232 / LMG 22953 / PM1): pcm (A2SF76; by sequence model)
- Methylobacillus flagellatus (strain ATCC 51484 / DSM 6875 / VKM B-1610 / KT): pcm (Q1H095; by sequence model)
- Methylorubrum extorquens (strain PA1) (Methylobacterium extorquens): pcm (A9VY77; by sequence model)
- Methylorubrum populi (strain ATCC BAA-705 / NCIMB 13946 / BJ001) (Methylobacterium populi): pcm (B1ZJW1; by sequence model)
- Myxococcus xanthus (strain DK1622): pcm (Q1D6W9; by sequence model)
- Natranaerobius thermophilus (strain ATCC BAA-1301 / DSM 18059 / JW/NM-WN-LF): pcm (B2A578; by sequence model)
- Nitratidesulfovibrio vulgaris (strain ATCC 29579 / DSM 644 / CCUG 34227 / NCIMB 8303 / VKM B-1760 / Hildenborough) (Desulfovibrio vulgaris): pcm (Q72AZ1; by sequence model)
- Nitratidesulfovibrio vulgaris (strain DP4) (Desulfovibrio vulgaris): pcm (A1VD15; by sequence model)
- Nitratidesulfovibrio vulgaris (strain DSM 19637 / Miyazaki F) (Desulfovibrio vulgaris): pcm (B8DJP7; by sequence model)
- Nitrobacter winogradskyi (strain ATCC 25391 / DSM 10237 / CIP 104748 / NCIMB 11846 / Nb-255): pcm (Q3SRQ7; by sequence model)
- Nitrosococcus oceani (strain ATCC 19707 / BCRC 17464 / JCM 30415 / NCIMB 11848 / C-107): pcm2 (Q3JAW6; by sequence model); pcm1 (Q3JCZ3; by sequence model)
- Nitrosomonas europaea (strain ATCC 19718 / CIP 103999 / KCTC 2705 / NBRC 14298): pcm (Q82VW0; by sequence model)
- Nitrosomonas eutropha (strain DSM 101675 / C91 / Nm57): pcm (Q0ADP2; by sequence model)
- Nitrosospira multiformis (strain ATCC 25196 / NCIMB 11849 / C 71): pcm2 (Q2YBR7; by sequence model); pcm1 (Q2YCR1; by sequence model)
- Oleidesulfovibrio alaskensis (strain ATCC BAA-1058 / DSM 17464 / G20) (Desulfovibrio alaskensis): pcm (Q30ZM2; by sequence model)
- Opitutus terrae (strain DSM 11246 / JCM 15787 / PB90-1): pcm (B1ZPF0; by sequence model)
- Paraburkholderia phymatum (strain DSM 17167 / CIP 108236 / LMG 21445 / STM815) (Burkholderia phymatum): pcm (B2JG67; by sequence model)
- Paracoccus denitrificans (strain Pd 1222): pcm (A1B5M0; by sequence model)
- Paramagnetospirillum magneticum (strain ATCC 700264 / AMB-1) (Magnetospirillum magneticum): pcm (Q2W4A2; by sequence model)
- Parvibaculum lavamentivorans (strain DS-1 / DSM 13023 / NCIMB 13966): pcm (A7HXK6; by sequence model)
- Pectobacterium atrosepticum (strain SCRI 1043 / ATCC BAA-672) (Erwinia carotovora subsp. atroseptica): pcm (Q6D1B6; by sequence model)
- Pectobacterium carotovorum subsp. carotovorum (strain PC1): pcm (C6DDF9; by sequence model)
- Pelobacter propionicus (strain DSM 2379 / NBRC 103807 / OttBd1): pcm1 (A1ASL8; by sequence model); pcm2 (A1ASW6; by sequence model)
- Pelodictyon phaeoclathratiforme (strain DSM 5477 / BU-1): pcm (B4SFU3; by sequence model)
- Pelotomaculum thermopropionicum (strain DSM 13744 / JCM 10971 / SI): pcm (A5CYQ6; by sequence model)
- Petrotoga mobilis (strain DSM 10674 / SJ95): pcm (A9BH07; by sequence model)
- Photobacterium profundum (strain SS9): pcm (Q6LMT7; by sequence model)
- Photorhabdus laumondii subsp. laumondii (strain DSM 15139 / CIP 105565 / TT01) (Photorhabdus luminescens subsp. laumondii): pcm (Q7N8K3; by sequence model)
- Picosynechococcus sp. (strain ATCC 27264 / PCC 7002 / PR-6) (Agmenellum quadruplicatum): pcm (B1XQE1; by sequence model)
- Polaromonas sp. (strain JS666 / ATCC BAA-500): pcm2 (Q123X2; by sequence model); pcm1 (Q12A85; by sequence model)
- Pongo abelii (Sumatran orangutan) (Pongo pygmaeus abelii): PCMT1 (Q5RA89; physiological direction left-to-right; by similarity)
- Proteus mirabilis (strain HI4320): pcm (B4F223; by sequence model)
- Protochlamydia amoebophila (strain UWE25): pcm (Q6MCW9; by sequence model)
- Pseudoalteromonas atlantica (strain T6c / ATCC BAA-1087): pcm (Q15P27; by sequence model)
- Pseudoalteromonas translucida (strain TAC 125): pcm (Q3IDD2; by sequence model)
- Pseudomonas aeruginosa (strain ATCC 15692 / DSM 22644 / CIP 104116 / JCM 14847 / LMG 12228 / 1C / PRS 101 / PAO1): pcm (P45683)
- Pseudomonas aeruginosa (strain LESB58): pcm (B7V8C3; by sequence model)
- Pseudomonas aeruginosa (strain UCBPP-PA14): pcm (Q02R96; by sequence model)
- Pseudomonas entomophila (strain DSM 28517 / CCUG 61470 / CECT 7985 / L48): pcm (Q1I655; by sequence model)
- Pseudomonas fluorescens (strain ATCC BAA-477 / NRRL B-23932 / Pf-5): pcm (Q4KHE7; by sequence model)
- Pseudomonas fluorescens (strain Pf0-1): pcm (Q3KH83; by sequence model)
- Pseudomonas fluorescens (strain SBW25): pcm (C3K706; by sequence model)
- Pseudomonas paraeruginosa (strain DSM 24068 / PA7) (Pseudomonas aeruginosa (strain PA7)): pcm (A6V1G4; by sequence model)
- Pseudomonas putida (strain ATCC 47054 / DSM 6125 / CFBP 8728 / NCIMB 11950 / KT2440): pcm (Q88MF0; by sequence model)
- Pseudomonas putida (strain ATCC 700007 / DSM 6899 / JCM 31910 / BCRC 17059 / LMG 24140 / F1): pcm (A5W820; by sequence model)
- Pseudomonas putida (strain GB-1): pcm (B0KSC8; by sequence model)
- Pseudomonas putida (strain W619): pcm (B1JB29; by sequence model)
- Pseudomonas savastanoi pv. phaseolicola (strain 1448A / Race 6) (Pseudomonas syringae pv. phaseolicola (strain 1448A / Race 6)): pcm (Q48F88; by sequence model)
- Pseudomonas syringae pv. syringae (strain B728a): pcm (Q4ZWP9; by sequence model)
- Pseudomonas syringae pv. tomato (strain ATCC BAA-871 / DC3000): pcm (Q886L4; by sequence model)
- Pyrobaculum aerophilum (strain ATCC 51768 / DSM 7523 / JCM 9630 / CIP 104966 / NBRC 100827 / IM2): pcm (Q8ZYN0; by sequence model)
- Pyrobaculum arsenaticum (strain DSM 13514 / JCM 11321 / PZ6): pcm (A4WNC5; by sequence model)
- Pyrobaculum calidifontis (strain DSM 21063 / JCM 11548 / VA1): pcm (A3MY16; by sequence model)
- Pyrobaculum islandicum (strain DSM 4184 / JCM 9189 / GEO3): pcm (A1RSC6; by sequence model)
- Pyrobaculum neutrophilum (strain DSM 2338 / JCM 9278 / NBRC 100436 / V24Sta) (Thermoproteus neutrophilus): pcm (B1YC47; by sequence model)
- Pyrococcus abyssi (strain GE5 / Orsay): pcm (Q9UXX0)
- Pyrococcus furiosus (strain ATCC 43587 / DSM 3638 / JCM 8422 / Vc1): pcm (Q8TZR3)
- Pyrococcus horikoshii (strain ATCC 700860 / DSM 12428 / JCM 9974 / NBRC 100139 / OT-3): pcm (O59534)
- Ralstonia nicotianae (strain ATCC BAA-1114 / GMI1000) (Ralstonia solanacearum): pcm (Q8Y039; by sequence model)
- Rattus norvegicus (Rat): Pcmt1 (P22062; physiological direction left-to-right; by similarity)
- Rhizobium meliloti (strain 1021) (Ensifer meliloti) (Sinorhizobium meliloti): pcm (O08249)
- Rhodopseudomonas palustris (strain ATCC BAA-98 / CGA009): pcm (Q6NCU3; by sequence model)
- Rhodopseudomonas palustris (strain BisA53): pcm (Q07N42; by sequence model)
- Rhodopseudomonas palustris (strain BisB18): pcm (Q214W4; by sequence model)
- Rhodopseudomonas palustris (strain BisB5): pcm (Q136H9; by sequence model)
- Rhodopseudomonas palustris (strain HaA2): pcm2 (Q2IWH1; by sequence model); pcm1 (Q2J302; by sequence model)
- Rhodospirillum centenum (strain ATCC 51521 / SW): pcm (B6ISM3; by sequence model)
- Rhodospirillum rubrum (strain ATCC 11170 / ATH 1.1.1 / DSM 467 / LMG 4362 / NCIMB 8255 / S1): pcm (Q2RTH7; by sequence model)
- Roseiflexus castenholzii (strain DSM 13941 / HLO8): pcm (A7NI01; by sequence model)
- Roseiflexus sp. (strain RS-1): pcm (A5UZW2; by sequence model)
- Roseobacter denitrificans (strain ATCC 33942 / OCh 114) (Erythrobacter sp. (strain OCh 114)) (Roseobacter denitrificans): pcm (Q163U2; by sequence model)
- Ruegeria pomeroyi (strain ATCC 700808 / DSM 15171 / DSS-3) (Silicibacter pomeroyi): pcm (Q5LQ09; by sequence model)
- Ruegeria sp. (strain TM1040) (Silicibacter sp.): pcm (Q1GFP1; by sequence model)
- Saccharophagus degradans (strain 2-40 / ATCC 43961 / DSM 17024): pcm (Q21LB7; by sequence model)
- Salinibacter ruber (strain DSM 13855 / M31): pcm (Q2S176; by sequence model)
- Salmonella agona (strain SL483): pcm (B5F407; by sequence model)
- Salmonella arizonae (strain ATCC BAA-731 / CDC346-86 / RSK2980): pcm (A9MF32; by sequence model)
- Salmonella choleraesuis (strain SC-B67): pcm (Q57KJ8; by sequence model)
- Salmonella dublin (strain CT_02021853): pcm (B5FTS1; by sequence model)
- Salmonella enteritidis PT4 (strain P125109): pcm (B5QW14; by sequence model)
- Salmonella gallinarum (strain 287/91 / NCTC 13346): pcm (B5RDP9; by sequence model)
- Salmonella heidelberg (strain SL476): pcm (B4TFW3; by sequence model)
- Salmonella newport (strain SL254): pcm (B4T453; by sequence model)
- Salmonella paratyphi A (strain AKU_12601): pcm (B5BEY0; by sequence model)
- Salmonella paratyphi A (strain ATCC 9150 / SARB42): pcm (Q5PEE9; by sequence model)
- Salmonella paratyphi B (strain ATCC BAA-1250 / SPB7): pcm (A9N1H6; by sequence model)
- Salmonella paratyphi C (strain RKS4594): pcm (C0PXA3; by sequence model)
- Salmonella schwarzengrund (strain CVM19633): pcm (B4TTV7; by sequence model)
- Salmonella typhi: pcm (Q8Z474; by sequence model)
- Salmonella typhimurium (strain LT2 / SGSC1412 / ATCC 700720): pcm (Q8ZMF9; by sequence model)
- Schizosaccharomyces pombe (strain 972 / ATCC 24843) (Fission yeast): pcm2 (Q9URZ1; physiological direction left-to-right; by similarity)
- Serratia proteamaculans (strain 568): pcm (A8G9Z6; by sequence model)
- Shewanella amazonensis (strain ATCC BAA-1098 / SB2B): pcm (A1S4E3; by sequence model)
- Shewanella baltica (strain OS155 / ATCC BAA-1091): pcm (A3D789; by sequence model)
- Shewanella baltica (strain OS185): pcm (A6WR22; by sequence model)
- Shewanella baltica (strain OS195): pcm (A9KYG4; by sequence model)
- Shewanella baltica (strain OS223): pcm (B8E8T7; by sequence model)
- Shewanella denitrificans (strain OS217 / ATCC BAA-1090 / DSM 15013): pcm (Q12PY8; by sequence model)
- Shewanella frigidimarina (strain NCIMB 400): pcm (Q086A4; by sequence model)
- Shewanella halifaxensis (strain HAW-EB4): pcm (B0TK10; by sequence model)
- Shewanella loihica (strain ATCC BAA-1088 / PV-4): pcm (A3QC83; by sequence model)
- Shewanella oneidensis (strain ATCC 700550 / JCM 31522 / CIP 106686 / LMG 19005 / NCIMB 14063 / MR-1): pcm (Q8EBR6; by sequence model)
- Shewanella pealeana (strain ATCC 700345 / ANG-SQ1): pcm (A8H1T1; by sequence model)
- Shewanella piezotolerans (strain WP3 / JCM 13877): pcm (B8CJQ2; by sequence model)
- Shewanella putrefaciens (strain CN-32 / ATCC BAA-453): pcm (A4Y937; by sequence model)
- Shewanella sediminis (strain HAW-EB3): pcm1 (A8FST4; by sequence model); pcm2 (A8FX24; by sequence model)
- Shewanella sp. (strain ANA-3): pcm (A0KU88; by sequence model)
- Shewanella sp. (strain MR-4): pcm (Q0HL66; by sequence model)
- Shewanella sp. (strain MR-7): pcm (Q0HXG4; by sequence model)
- Shewanella sp. (strain W3-18-1): pcm (A1RHF9; by sequence model)
- Shewanella woodyi (strain ATCC 51908 / MS32): pcm (B1KPT0; by sequence model)
- Shigella boydii serotype 18 (strain CDC 3083-94 / BS512): pcm (B2TZI8; by sequence model)
- Shigella boydii serotype 4 (strain Sb227): pcm (Q31XA5; by sequence model)
- Shigella dysenteriae serotype 1 (strain Sd197): pcm (Q32CI7; by sequence model)
- Shigella flexneri: pcm (Q83JY3)
- Shigella flexneri serotype 5b (strain 8401): pcm (Q0T1H4; by sequence model)
- Shigella sonnei (strain Ss046): pcm (Q3YYB9; by sequence model)
- Sodalis glossinidius (strain morsitans): pcm (Q2NVM1; by sequence model)
- Staphylothermus marinus (strain ATCC 43588 / DSM 3639 / JCM 9404 / F1): pcm (A3DMG3; by sequence model)
- Stenotrophomonas maltophilia (strain K279a): pcm (B2FK95; by sequence model)
- Stenotrophomonas maltophilia (strain R551-3): pcm (B4SR93; by sequence model)
- Stutzerimonas stutzeri (strain A1501) (Pseudomonas stutzeri): pcm (A4VJV3; by sequence model)
- Sus scrofa (Pig): PCMT1 (P80895; physiological direction left-to-right; by similarity)
- Synechococcus sp. (strain JA-2-3B'a(2-13)) (Cyanobacteria bacterium Yellowstone B-Prime): pcm (Q2JJN4; by sequence model)
- Syntrophobacter fumaroxidans (strain DSM 10017 / MPOB): pcm1 (A0LL58; by sequence model); pcm2 (A0LM89; by sequence model)
- Syntrophotalea carbinolica (strain DSM 2380 / NBRC 103641 / GraBd1) (Pelobacter carbinolicus): pcm (Q3A4N4; by sequence model)
- Syntrophus aciditrophicus (strain SB): pcm (Q2LUT4; by sequence model)
- Thermococcus onnurineus (strain NA1): pcm (B6YX51; by sequence model)
- Thermococcus sibiricus (strain DSM 12597 / MM 739): pcm (C6A3F2; by sequence model)
- Thermosipho melanesiensis (strain DSM 12029 / CIP 104789 / BI429): pcm (A6LNM3; by sequence model)
- Thermotoga maritima (strain ATCC 43589 / DSM 3109 / JCM 10099 / NBRC 100826 / MSB8): pcm (Q56308)
- Thiobacillus denitrificans (strain ATCC 25259 / T1): pcm (Q3SKJ2; by sequence model)
- Trichlorobacter lovleyi (strain ATCC BAA-1151 / DSM 17278 / SZ) (Geobacter lovleyi): pcm (B3E6I4; by sequence model)
- Triticum aestivum (Wheat): PCM (Q43209)
- Vibrio atlanticus (strain LGP32) (Vibrio splendidus (strain Mel32)): pcm (B7VK62; by sequence model)
- Vibrio campbellii (strain ATCC BAA-1116): pcm (A7MTT6; by sequence model)
- Vibrio cholerae serotype O1 (strain ATCC 39315 / El Tor Inaba N16961): pcm (Q9KUI8; by sequence model)
- Vibrio cholerae serotype O1 (strain ATCC 39541 / Classical Ogawa 395 / O395): pcm (A5F9C1; by sequence model)
- Vibrio cholerae serotype O1 (strain M66-2): pcm (C3LS22; by sequence model)
- Vibrio parahaemolyticus serotype O3:K6 (strain RIMD 2210633): pcm (Q87LQ6; by sequence model)
- Vibrio vulnificus (strain CMCP6): pcm (Q8DC56; by sequence model)
- Vibrio vulnificus (strain YJ016): pcm (Q7MHQ8; by sequence model)
- Xanthobacter versatilis: pcm (A7INP1; by sequence model)
- Xanthomonas campestris pv. campestris (strain 8004): pcm (Q4UTP9; by sequence model)
- Xanthomonas campestris pv. campestris (strain ATCC 33913 / DSM 3586 / NCPPB 528 / LMG 568 / P 25): pcm (Q8P9Y6; by sequence model)
- Xanthomonas campestris pv. campestris (strain B100): pcm (B0RTZ8; by sequence model)
- Xanthomonas citri pv. citri (strain 306): pcm (Q8PLR3; by sequence model)
- Xanthomonas euvesicatoria pv. vesicatoria (strain 85-10) (Xanthomonas campestris pv. vesicatoria): pcm (Q3BUS3; by sequence model)
- Xanthomonas oryzae pv. oryzae (strain KACC10331 / KXO85): pcm (Q5GYL2; by sequence model)
- Xanthomonas oryzae pv. oryzae (strain MAFF 311018): pcm (Q2P1L5; by sequence model)
- Xanthomonas oryzae pv. oryzae (strain PXO99A): pcm (B2SUB3; by sequence model)
- Xylella fastidiosa (strain 9a5c): pcm (Q9PF21; by sequence model)
- Xylella fastidiosa (strain M12): pcm (B0U4U6; by sequence model)
- Xylella fastidiosa (strain M23): pcm (B2I8X8; by sequence model)
- Xylella fastidiosa (strain Temecula1 / ATCC 700964): pcm (Q87AK5; by sequence model)
- Yersinia enterocolitica serotype O:8 / biotype 1B (strain NCTC 13174 / 8081): pcm (A1JJT8; by sequence model)
- Yersinia pestis: pcm (Q8ZBQ0; by sequence model)
- Yersinia pestis (strain Pestoides F): pcm (A4TQ01; by sequence model)
- Yersinia pestis bv. Antiqua (strain Angola): pcm (A9R115; by sequence model)
- Yersinia pestis bv. Antiqua (strain Antiqua): pcm (Q1C474; by sequence model)
- Yersinia pestis bv. Antiqua (strain Nepal516): pcm (Q1CLR2; by sequence model)
- Yersinia pseudotuberculosis serotype I (strain IP32953): pcm (Q66EB9; by sequence model)
- Yersinia pseudotuberculosis serotype IB (strain PB1/+): pcm (B2K581; by sequence model)
- Yersinia pseudotuberculosis serotype O:1b (strain IP 31758): pcm (A7FLX4; by sequence model)
- Yersinia pseudotuberculosis serotype O:3 (strain YPIII): pcm (B1JJF4; by sequence model)

Literature: PMID:5438363, PMID:29571628, PMID:3597386, PMID:3896126

Enzyme classification: EC 2.1.1.77, protein-L-isoaspartate(D-aspartate) O-methyltransferase
Gene Ontology function: GO:0004719 protein-L-isoaspartate (D-aspartate) O-methyltransferase activity
Cross-references: EcoCyc 2.1.1.77-RXN; MetaCyc 2.1.1.77-RXN; KEGG R04190
Rhea entry RHEA:12705.
